# Mycobacterium phage ClpP-like protease
KEGG ortholog K27830

## Functional classification
- KEGG Orthology (KO) > Not Included in Pathway or Brite > Unclassified: genetic information processing > Viral proteins
